Type: protein
Organism: Homo sapiens

Curated causal relations that act on it:
- CDK1 (Cyclin-dependent kinase 1) up-regulates [this protein] by phosphorylation at Thr34 (FLEGCACtPERMAEA).
  Evidence (PMID 11861764; Homo sapiens): Survivin is a member of the inhibitor of apoptosis gene family that has been implicated in both apoptosis inhibition and regulation of mitosisin synchronized cultures, cytosolic survivin abruptly increased at mitosis, physically associated with p34(cdc2), and was phosphorylated by p34(cdc2) on thr(34), in vivo
- PLK1 (Serine/threonine-protein kinase PLK1) up-regulates [this protein] by phosphorylation at Ser20 (FLKDHRIsTFKNWPF).
  Evidence (PMID 21148584; Homo sapiens): Thus, we conclude that plk1-mediated phosphorylation of sur at ser20 is critical for accurate chromosome segregation SUR (survivin)
- STAT3 (Signal transducer and activator of transcription 3) increases the expression of [this protein] by transcriptional regulation (indirect).
  Evidence (PMID 26512963; Homo sapiens): DAB2IP could interact with the signal transducer and activator of transcription 3 (STAT3) via its unique PR domain and suppress STAT3 phosphorylation and transactivation, leading to the inhibition of survivin expression in PCa cells.
- DIABLO (Diablo IAP-binding mitochondrial protein) down-regulates [this protein] by binding.
  Evidence (PMID 10929711; Homo sapiens): Diablo seem to function as a general iaps neutralizer by binding to these protein. Diablo promotes casp9 activation by binding to inhibitor of apoptosis proteins, iaps, and removing their inhibitory activity. mitochondrial survivin associated with smac/diablo, delaying its release.
  Evidence (PMID 17546047; Homo sapiens): Diablo seem to function as a general iaps neutralizer by binding to these protein. Diablo promotes casp9 activation by binding to inhibitor of apoptosis proteins, iaps, and removing their inhibitory activity. mitochondrial survivin associated with smac/diablo, delaying its release.
- FBXL7 (F-box/LRR-repeat protein 7) destabilizes [this protein] by binding.
  Evidence (PMID 25778398; Mus musculus, MLE-12 cell): Fbxl7 targets survivin for polyubiquitylation and proteasomal degradation.these data suggest that the Skp1·Cul1·F-box protein complex subunit Fbxl7 modulates mitochondrial function by controlling the cellular abundance of survivin. These results suggest that both Lys-90 and Lys-91 are critical for Fbxl7-mediated polyubiquitylation.
- TP53 (Cellular tumor antigen p53) down-regulates [this protein] by binding.
  Evidence (PMID 11714700; Homo sapiens): This study identifies the anti-apoptotic survivin gene as a p53-repressed gene;notably, survivin repression by p53 is shown to be distinct from p53-dependent growth arrest.
- sepantronium bromide (chemical) down-regulates the activity of [this protein] by chemical inhibition.
  Evidence (PMID 25659731; Homo sapiens): The survivin suppressant YM155 (Sepantronium Bromide) has pre-clinical activity against a range of solid cancers and leukemias, although data in AML is limited. These data suggest that YM155-mediated inhibition of survivin is a potentially beneficial therapeutic strategy for AML, particularly paediatric disease, and warrants further evaluation.
- AURKB (Aurora kinase B) down-regulates [this protein] by phosphorylation at Thr117 (KNKIAKEtNNKKKEF).
  Evidence (PMID 17457057; Homo sapiens): Phosphorylation by aurora-b negatively regulates survivin function . hat survivin is phosphorylated at t117 during mitosis, and once phosphorylated, dephosphorylation is crucial for chromosome congression and progression into anaphaseduring mitosis
- Cullin 1-RBX1-Skp1 (complex: RBX1, SKP1, CUL1) destabilizes [this protein] by polyubiquitination at Lys90 (GCAFLSVkKQFEELT), Lys91 (CAFLSVKkQFEELTL).
  Evidence (PMID 25778398; Mus musculus, MLE-12 cell): Fbxl7 targets survivin for polyubiquitylation and proteasomal degradation.these data suggest that the Skp1·Cul1·F-box protein complex subunit Fbxl7 modulates mitochondrial function by controlling the cellular abundance of survivin. These results suggest that both Lys-90 and Lys-91 are critical for Fbxl7-mediated polyubiquitylation.
- E2F4 (Transcription factor E2F4) represses the expression of [this protein] by transcriptional regulation.
  Evidence (PMID 18504435): This TGF-beta response is triggered through a Smad2/3-dependent hypophosphorylation of Rb and the subsequent association of the Rb/E2F4 repressive complex to CDE/CHR elements in the proximal region of the survivin promoter.
- FHIT (Bis(5'-adenosyl)-triphosphatase) represses the expression of [this protein] by transcriptional regulation (indirect).
  Evidence (PMID 18077326; Homo sapiens): In binding to the beta-catenin c-terminal domain, fhit represses transcription of target genes such as cyclin d1, axin2, mmp-14, and survivin.
- TP53 (Cellular tumor antigen p53) represses the expression of [this protein] by transcriptional regulation (indirect).
  Evidence (PMID 11965534; Homo sapiens): Further analyses suggested that the modification of chromatin within the survivin promoter could be a molecular explanation for silencing of survivin gene transcription by p53.
- CUL9 (Cullin-9) down-regulates the quantity of [this protein] by ubiquitination.
  Evidence (PMID 24793696; Homo sapiens): CUL9 promotes the ubiquitylation and degradation of survivin and is inhibited by CUL7. Together, these results demonstrate the specificity of survivin ubiquitylation by CUL9 E3 ligase complex.

Regulated entity: BIRC5
Identifier: O15392
Protein name: Baculoviral IAP repeat-containing protein 5